MNXR201221: all-trans pentaprenyl diphosphate:sn-glycerol-1-phosphate pentaprenyltransferase

Reaction: diphosphate + sn-3-(O-farnesylgeranyl)glycerol 1-phosphate = sn-glycerol 1-phosphate + (2E,6E,10E,14E)-geranylfarnesyl diphosphate
Mass and charge balanced.
EC numbers: 2.5.1.155 (phosphoglycerol geranylfarnesyltransferase)

The same reaction in each source database:
- KEGG R13006 (all-trans pentaprenyl diphosphate:sn-glycerol-1-phosphate pentaprenyltransferase): all-trans-Pentaprenyl diphosphate + sn-Glycerol 1-phosphate <=> sn-3-O-(Farnesylgeranyl)glycerol 1-phosphate + Diphosphate
- MetaCyc RXN-23119: all-trans-pentaprenyl diphosphate + sn-glycerol 1-phosphate => sn-3-(O-farnesylgeranyl)glycerol 1-phosphate + diphosphate
- Rhea 69184: sn-glycerol 1-phosphate + (2E,6E,10E,14E)-geranylfarnesyl diphosphate = sn-3-(O-farnesylgeranyl)glycerol 1-phosphate + diphosphate
